Reaction: L-4-hydroxyglutamate semialdehyde [side 1] = L-4-hydroxyglutamate semialdehyde [side 2]
Mass and charge balanced. Transport between compartments.

The same reaction in each source database:
- ModelSEED: L-4-Hydroxyglutamatesemialdehyde [inside] = L-4-Hydroxyglutamatesemialdehyde [outside]

Names: TR_met298_c_m

Source identifiers: ModelSEED rxn32313
MetaNetX MNXR180137
